MNXR168161: coenzyme F420 oxidoreductase (ferredoxin)

Reaction: oxidized coenzyme F420-(gamma-L-Glu)(n) + 2 reduced [2Fe-2S]-[ferredoxin] = reduced coenzyme F420-(gamma-L-Glu)(n) + 2 oxidized [2Fe-2S]-[ferredoxin]
Not balanced or not checked.
Compounds:
- oxidized coenzyme F420-(gamma-L-Glu)(n) (MNXM1088840; rheaP:12939)
- reduced [2Fe-2S]-[ferredoxin] (MNXM1089882; rheaG:10001)
- reduced coenzyme F420-(gamma-L-Glu)(n) (MNXM1088898; rheaP:14378)
- oxidized [2Fe-2S]-[ferredoxin] (MNXM1089881; rheaG:10000)
EC numbers: 1.5.7.2 (coenzyme F420 oxidoreductase (ferredoxin))

The same reaction in each source database:
- Rhea 42324: reduced coenzyme F420-(gamma-L-Glu)(n) + 2 oxidized [2Fe-2S]-[ferredoxin] = oxidized coenzyme F420-(gamma-L-Glu)(n) + 2 reduced [2Fe-2S]-[ferredoxin] + 3 H(+)
